propionate---CoA ligase
EC 6.2.1.17
Class: Ligases > Forming carbon-sulfur bonds > Acid-thiol ligases
Systematic name: propanoate:CoA ligase (AMP-forming)
Also called: propionyl-CoA synthetase

## Reaction
* ATP + propanoate + CoA = AMP + diphosphate + propanoyl-CoA

## Reactions in KEGG
* ATP + Propanoate + CoA <=> AMP + Diphosphate + Propanoyl-CoA (R00925)
* Propionyladenylate + CoA <=> AMP + Propanoyl-CoA (R00926)
* ATP + Propanoate <=> Diphosphate + Propionyladenylate (R01354)

## Substrates
* ATP; propanoate; CoA

## Products
* AMP; diphosphate; propanoyl-CoA

## Pathways
* Propanoate metabolism (map00640)
* Metabolic pathways (map01100)

## Comment
* Propenoate can act instead of propanoate. Not identical with EC 6.2.1.1 (acetate---CoA ligase) or EC 6.2.1.2 (butyrate---CoA ligase).

## Orthologs
* propionyl-CoA synthetase (ACSS3, prpE, K01908): human ACSS3; E. coli prpE

## History
* EC 6.2.1.17 created 1984

## References
* Ricks CA and Cook RM. Regulation of volatile fatty acid uptake by mitochondrial acyl CoA synthetases of bovine liver. J Dairy Sci 64:2324-35 (1981) PMID:7341659
